Left side:
- 1-(5-O-phospho-beta-D-ribofuranosyl)-5-(sulfanylcarbonyl)pyridinium-3-carbonyl adenylate [1-(5-O-phosphono-β-D-ribofuranosyl)-5-(sulfanylcarbonyl)pyridinium-3-carbonyl adenylate(3−)]: CHEBI:137358; formula C22H23N6O16P2S, charge -3; SMILES Nc1ncnc2c1ncn2[C@@H]1O[C@H](COP(=O)([O-])OC(=O)c2cc(C(=O)[S-])c[n+]([C@@H]3O[C@H](COP(=O)([O-])[O-])[C@@H](O)[C@H]3O)c2)[C@@H](O)[C@H]1O
- [LarE protein]-L-cysteine: GENERIC:13982; reactive part L-cysteine residue (CHEBI:29950)
Right side:
- [LarE protein]-S-[1-(5-O-phosphono-beta-D-ribofuranosyl)-5-(sulfanylcarbonyl)pyridinium-3-carbonyl]-L-cysteine: GENERIC:13984; reactive part S-[1-(5-O-phospho-beta-D-ribofuranosyl)-5-(sulfanylcarbonyl)pyridinium-3-carbonyl]-L-cysteine residue (CHEBI:137357)
- AMP [adenosine 5'-monophosphate(2−)]: CHEBI:456215; formula C10H12N5O7P, charge -2; SMILES Nc1ncnc2c1ncn2[C@@H]1O[C@H](COP(=O)([O-])[O-])[C@@H](O)[C@H]1O
- H(+) [hydron]: CHEBI:15378; formula H, charge 1; SMILES [H+]
Reaction SMILES (left to right): NC1=NC=NC2=C1/N=C\N2[C@@H]1O[C@H](COP(=O)([O-])OC(=O)C2=CC(C(=O)[S-])=C[N+]([C@@H]3O[C@H](COP(=O)([O-])[O-])[C@@H](O)[C@H]3O)=C2)[C@@H](O)[C@H]1O.*N[C@@H](CS)C(*)=O>>*N[C@@H](CSC(=O)C1=CC(C(=O)[S-])=C[N+]([C@@H]2O[C@H](COP(=O)([O-])[O-])[C@@H](O)[C@H]2O)=C1)C(*)=O.NC1=NC=NC2=C1N=CN2[C@@H]1O[C@H](COP(=O)([O-])[O-])[C@@H](O)[C@H]1O.[H+]
Status: approved, chemically balanced.

Literature: PMID:27114550

These participants make up RHEA:54776: 1-(5-O-phospho-beta-D-ribofuranosyl)-5-(sulfanylcarbonyl)pyridinium-3-carbonyl adenylate + [LarE protein]-L-cysteine = [LarE protein]-S-[1-(5-O-phosphono-beta-D-ribofuranosyl)-5-(sulfanylcarbonyl)pyridinium-3-carbonyl]-L-cysteine + AMP + H(+)
Cross-references: MetaCyc RXN-19048
Comment: RHEA:54776 part of RHEA:54892
